AMPK Signaling
Organism: Homo sapiens
SIGNOR pathway: SIGNOR-AMPKView

Maintaining a balanced level of ATP (the immediate source of cellular energy) is essential for the proper functioning of all living cells. AMP-activated protein kinase (AMPK) is a master regulator of cellular energy homeostasis: AMP-activated protein kinase (AMPK) is activated in response to a fall in ATP (concomitant with a rise in ADP and AMP) level, resulting in the activation of catabolic processes and the inhibition of anabolic processes.

Causal relations, from stimulus to outcome:
- INS (Insulin) down-regulates the activity of IRS1 (indirect).
  Evidence (PMID 15069075; Rattus norvegicus): The mechanism by which the phosphorylation of ser307 or ser318 inhibits irs-1 tyrosine phosphorylation is not known. Prolonged insulin-stimulation inhibits irs-1 binding to the phosphorylated npey motif in the juxta-membrane region of the irbeta -subunit.
- INS up-regulates the activity of INSR by binding.
  Evidence (PMID 16956584; Cricetulus griseus): Insulin binds to the alpha subunit of the insulin receptor (IR) on the cell surface.
  Evidence (PMID 2550426; Homo sapiens): Our previous studies indicated that amino acid residues 240-250 in the cysteine-rich region of the human insulin receptor alpha-subunit constitute a site in which insulin binds.
- INS up-regulates AKT (protein family) (indirect).
  Evidence (PMID 12530968; Mus musculus): The forkhead transcription factor foxo1 is regulated by insulin via akt-dependent phosphorylation and nuclear exclusion.
- INS destabilizes IRS1 (indirect).
  Evidence (PMID 17360977; Homo sapiens): Research has focused on insulin receptor substrate (IRS)-1 as a locus for insulin resistance. Tyrosine phosphorylation of IRS-1 initiates insulin signaling, whereas serine/threonine phosphorylation alters the ability of IRS-1 to transduce the insulin signal. Insulin increased the phosphorylation of Ser312, Ser616, Ser636, Ser892, Ser1101, and Ser1223
- ERK1/2 (protein family: MAPK3, MAPK1) up-regulates the activity of RPS6KA1 by phosphorylation at Thr573 (AENGLLMtPCYTANF), Ser732 (RRVRKLPsTTL), Ser221 (DHEKKAYsFCGTVEY), Thr359 (DTEFTSRtPKDSPGI), Ser363 (TSRTPKDsPGIPPSA), Ser380 (HQLFRGFsFVATGLM).
  Evidence (PMID 9430688; Chlorocebus aethiops, COS cell): Several lines of evidence indicate that the mapkap-k1 isoforms are also activated by mapks in vivo via the ras-dependent protein kinase cascade that is triggered by growth factors or tumor-promoting phorbol esters, such as phorbol 12-myristate 13-acetate (pma). here we identify six sites in mapkap-k1a that become phosphorylated in transfected cos-1 cells. The inactive form of mapkap-k1a in unstimulated cells is partially phosphorylated at ser222 and ser733. Stimulation with phorbol 12-myristate 13-acetate induces the phosphorylation of thr360, ser364, thr574, and ser381 and increases the phosphorylation of ser222 and ser733.
- ERK1/2 (protein family) down-regulates the activity of STK11 by phosphorylation at Ser428 (SSKIRRLsACKQQ).
  Evidence (PMID 25846811; Homo sapiens): Directly and/or through the activation of p90RSK, ERK phosphorylates LKB-1 at Ser325 and Ser428. The phosphorylation of LKB-1 causes the dissociation of LKB-1 from AMPK, resulting in the impaired activation of AMPK.
- ERK1/2 (protein family) destabilizes FOXO3 by phosphorylation.
  Evidence (PMID 19282669; Homo sapiens; inferred from 70% family members): Phosphorylation of foxo3a by erk1/2 at residues ser 294, ser 344 and ser 425 increases foxo3amdm2 interaction and enhances foxo3a degradation via an mdm2-dependent ubiquitin-proteasome pathway
- ERK1/2 (protein family) acts, with unknown effect, on mTORC1 (complex) by phosphorylation.
  Evidence (PMID 21071439; Homo sapiens; inferred from 70% family members): We found three proline-directed residues within raptor, ser(8), ser(696), and ser(863), which are directly phosphorylated by erk1/2. Expression of phosphorylation-deficient alleles of raptor revealed that phosphorylation of these sites by erk1/2 normally promotes mtorc1 activity and signaling to downstream substrates, such as 4e-bp1.
- ERK1/2 (protein family) down-regulates the activity of IRS1 by phosphorylation.
  Evidence (PMID 12510059; Homo sapiens; inferred from 70% family members): Insulin also activates jnk, erk, pkc and mtor, which induce the phosphorylation of irs1 on serine residues 307, 612 and 632 and inhibit its functions. Our results indicate that the insulin-stimulated degradation of irs-1 via the phosphatidylinositol 3-kinase pathway is in part dependent upon the ser(312) phosphorylation of irs-1.
- Starvation (stimulus) up-regulates AMPK (complex) (indirect).
  Evidence (PMID 23000343; Homo sapiens): Starvation-induced autophagy is regulated by mitochondrial reactive oxygen species leading to AMPK activationSTARV
  Evidence (PMID 20810907; Homo sapiens, myotube): L6 myotubes were incubated in serum-containing or serum-free medium for 3 h. Levels of phosphorylated AMPK, Akt, and ATM were greater in serum-starved cells than in control cells.
- Starvation (stimulus) up-regulates the activity of SIRT1 (indirect).
  Evidence (PMID 15744310; Homo sapiens, liver; AMPK pathway): We show here that the Sir2 homologue, SIRT1—which modulates ageing in several species —controls the gluconeogenic/glycolytic pathways in liver in response to fasting signals through the transcriptional coactivator PGC-1α. A nutrient signalling response that is mediated by pyruvate induces SIRT1 protein in liver during fasting.
- FOXO3 (Forkhead box protein O3) up-regulates the quantity of FOXO3 by transcriptional regulation.
  Evidence (PMID 22848740): We show that FOXO3 binds and activates its own promoter via a positive autoregulatory feedback loop
- FOXO3 down-regulates the quantity of STK11 by transcriptional regulation.
  Evidence (PMID 22848740): SGK-1 Negatively Regulates LKB1 Expression via FOXO3 Transcription Factor
- FOXO3 up-regulates the activity of Autophagy (phenotype) (indirect).
  Evidence (PMID 22931788; Homo sapiens, HEK-293 cell; AMPK signaling): Forkhead box O (FOXO) transcriptional protein family members, including FOXO1 and FOXO3, are involved in the modulation of autophagy. However, whether there is redundancy between FOXO1 and FOXO3 in the ability to induce autophagy remains unclear. In this study, we showed that FOXO3 induced a transcription-dependent autophagy, and FOXO1 was required for this process.
- INSR (Insulin receptor) up-regulates the activity of IRS1 by phosphorylation at Tyr612 (TLHTDDGyMPMSPGV), Tyr632 (GRKGSGDyMPMSPKS), Tyr989 (VPSSRGDyMTMQMSC), Tyr896 (EPKSPGEyVNIEFGS), Tyr941 (EETGTEEyMKMDLGP), Tyr465 (GEEELSNyICMGGKG), Tyr1229 (SSEDLSAyASISFQK).
  Evidence (PMID 7651388; Cricetulus griseus, CHO cell): Therefore, during insulin stimulation irs-1 undergoes tyrosine phosphorylation, and a portion of tyrosine phosphorylated irs-1 associated with the insulin receptor. The insulin receptor substrate-1 (irs-1) is rapidly phosphorylated on several tyrosine residues by the activated insulin receptor. Insulin signals are mediated through tyrosine phosphorylation of specific proteins such as insulin receptor substrate 1 (irs-1) and shc by the activated insulin receptor (ir).
  Evidence (PMID 11416002; Rattus norvegicus): All known IRS proteins contain multiple YXXM motifs that upon phosphorylation by activated insulin re- ceptors Tyr(612) and Tyr(632) in human insulin receptor substrate-1 are important for full activation of insulin-stimulated phosphatidylinositol 3-kinase activity and translocation of GLUT4 in adipose cells
  Evidence (PMID 7651388; Rattus norvegicus, adipocyte): All known IRS proteins contain multiple YXXM motifs that upon phosphorylation by activated insulin receptors A previous study using phosphopeptides suggested that tyrosine-phosphorylated YXXM motifs at positions 608 and 939 in rat IRS-1 bind with high affinity to SH2 domains of p85, and motifs at positions 460 and 987 bind with lower affinity (10).
  Evidence (PMID 12220227; Homo sapiens): Here we show that stimulation by insulin of freshly isolated primary adipocytes resulted in the expected rapid tyrosine phosphorylation of the insulin receptor, IRS-1 and IRS-3. Inhibition of PI 3-kinase enhanced the insulin-stimulated phosphorylation of IRS-1 on (i) Tyr(612) and Tyr(941) (p85 binding sites), concomitant with an increased association of the p85 subunit of PI 3-kinase; (ii) Tyr(896) (a Grb2 binding site); and (iii) Tyr(1229) (an SHP-2 binding site), although little or no binding of SHP-2 to IRS-1 was detectable under any conditions.
- INSR up-regulates the activity of INSR by phosphorylation at Tyr1190 (DIYETDYyRKGGKGL), Tyr1361 (SYEEHIPyTHMNGGK), Tyr1185 (FGMTRDIyETDYYRK), Tyr1189 (RDIYETDyYRKGGKG), Tyr992 (DGPLGPLyASSNPEY), Tyr1355 (SLGFKRSyEEHIPYT), Tyr999 (YASSNPEyLSASDVF), Tyr1011 (DVFPCSVyVPDEWEV).
  Evidence (PMID 2449432; in vitro): We identified the major autophosphorylation sites in the insulin receptor and correlated their phosphorylation with the phosphotransferase activity of the receptor on synthetic peptides. We conclude that 1) autophosphorylation of the insulin receptor begins by phosphorylation of Tyr-1146 and either Tyr-1150 or Tyr-1151;
  Evidence (PMID 3166375; in vitro): This approach revealed that insulin stimulates autophosphorylation of the insulin-receptor beta-subunit in vitro on at least seven tyrosine residues distributed among three distinct domainsAt least two further tyrosine residues appeared to be phosphorylated after those in domains 2 and 3. These residues probably residue within a domain lying in close proximity to the inner face of the plasma membrane containing tyrosines 953, 960 and 972
- IRS1 (Insulin receptor substrate 1) up-regulates the activity of PIK3CA by binding.
  Evidence (PMID 20966354; Homo sapiens): Irs proteins are capable of both regulating and activating pi3k, depending on the cell of origin.
- RPS6KA1 (Ribosomal protein S6 kinase alpha-1) destabilizes IRS1 by phosphorylation.
  Evidence (PMID 21798082; Homo sapiens, skeletal muscle): Negative feedback involves s6k, which inactivates irs by phosphorylation at multiple sites, thus inducing its degradation and altered cell localization.
- RPS6KA1 down-regulates the activity of STK11 by phosphorylation at Ser428 (SSKIRRLsACKQQ).
  Evidence (PMID 25846811; Homo sapiens, leukemia cell): Negative regulation of the LKB1/AMPK pathway by ERK in human acute myeloid leukemia cellsBRAFV600E activates downstream molecules, including ERK and p90 ribosomal S6 kinase (RSK), and leads to the phosphorylation of LKB-1 at Ser428 by these kinases. This cascade results in the dissociation of LKB1 from AMPK.
- RPS6KA1 up-regulates the activity of RPS6KA1 by phosphorylation at Ser221 (DHEKKAYsFCGTVEY).
  Evidence (PMID 20048145; Homo sapiens, HEK-293 cell): Herein, we demonstrate that the n-terminal kinase domain (ntk) of rsk1 is necessary for interactions with pkarialpha. Substitution of the activation loop phosphorylation site (ser-221) in the ntk with the negatively charged asp residue abrogated the association between rsk1 and pkarialpha.
- RPS6KA1 up-regulates mTORC1 (complex) by phosphorylation.
  Evidence (PMID 18722121; Homo sapiens): Ser719, ser721, and ser722 are the predominant rsk-dependent phosphorylation sites in raptor raptor phosphorylation regulates mtorc1 activity
- RPS6KA1 down-regulates the activity of TSC (complex) by phosphorylation.
  Evidence (PMID 15342917; Homo sapiens, HEK-293 cell): The mitogen-activated protein kinase (mapk)-activated kinase, p90 ribosomal s6 kinase (rsk) 1, was found to interact with and phosphorylate tuberin at a regulatory site, ser-1798, located at the evolutionarily conserved c terminus of tuberin. Rsk1 phosphorylation of ser-1798 inhibits the tumor suppressor function of the tuberin/hamartin complex, resulting in increased mtor signaling to s6k1
- RPS6KA1 up-regulates the activity of CREB1 by phosphorylation at Ser119 (EILSRRPsYRKILND).
  Evidence (PMID 10558990; Homo sapiens): The rsks phosphorylate the trascription factor creb at serine 133 to promote cell survival.
- STK11 (Serine/threonine-protein kinase STK11) up-regulates the activity of STK11 by phosphorylation at Thr336 (KDRWRSMtVVPYLED), Thr402 (TEAAQLStKSRAEGR), Thr363 (IEDDIIYtQDFTVPG), Thr185 (KPGNLLLtTGGTLKI).
  Evidence (PMID 12805220; Homo sapiens, HEK-293 cell, HeLa cell): It was shown that thr336 and thr366 are the major autophosphorylation sites of mouse lkb1 (sapkota et al., 2002). We confirmed these data on the human orthologues thr336 and thr363. Moreover, the enhanced stoichiometry of lkb1 autophosphorylation by strad enabled us to identify two novel sites: thr185 and thr402. We show that increased lkb1 autophosphorylation of all sites correlates with the activation of its catalytic activity.
- STK11 up-regulates the activity of SIRT1 by phosphorylation at Ser732 (EAINEAIsVKQEVTD), Ser615 (GEKNERTsVAGTVRK), Ser669 (EDDVLSSsSCGSNSD).
  Evidence (PMID 34216621; Homo sapiens): Furthermore, LKB1-mediated Sirt1 activation may also play physiological roles in the context of antiaging and anticancer. Together, these results suggest that LKB1-dependent phosphorylation of Sirt1 is crucial for mitochondrial biogenesis and respiration through the activation of PGC-1α.
  Evidence (PMID 34216621; Homo sapiens, HEK-293T cell): Resveratrol promotes the binding between LKB1 and Sirt1, which we first reported, and this binding leads to LKB1-mediated phosphorylation of Sirt1 at three different serine residues in the C terminus of Sirt1. Mechanistically, LKB1-mediated phosphorylation increases intramolecular interactions in Sirt1, such as the binding of the C terminus to the deacetylase core domain, thereby eliminating DBC1 (Deleted in Breast Cancer 1, Sirt1 endogenous inhibitor) inhibition and promoting Sirt1-substrate interaction.
- STK11 down-regulates the activity of STK11 by phosphorylation at Thr189 (LLLTTGGtLKISDLG).
  Evidence (PMID 11430832; Homo sapiens, intestinal epithelium): These data suggest that the phosphorylation of thr-189 negatively regulates lkb1 activity.
- STK11 up-regulates AMPK (complex) by phosphorylation.
  Evidence (PMID 14614828; in vitro): We demonstrated that lkb1 phosphorylates ampk on the activation loop threonine (thr172) within the catalytic subunit and activates ampk in vitro. Here, we have investigated whether lkb1 corresponds to the major ampkk activity present in cell extracts. Ampkk purified from rat liver corresponds to lkb1, and blocking lkb1 activity in cells abolishes ampk activation in response to different stimuli
  Evidence (PMID 14976552; Homo sapiens): We demonstrated that lkb1 phosphorylates ampk on the activation loop threonine (thr172) within the catalytic subunit and activates ampk in vitro. Here, we have investigated whether lkb1 corresponds to the major ampkk activity present in cell extracts. Ampkk purified from rat liver corresponds to lkb1, and blocking lkb1 activity in cells abolishes ampk activation in response to different stimuli
- STK11 up-regulates the activity of AMPK (complex) by phosphorylation.
  Evidence (PMID 14976552; in vitro): We recently demonstrated that the LKB1 tumour suppressor kinase, in complex with the pseudokinase STRAD and the scaffolding protein MO25, phosphorylates and activates AMP_activated protein kinase (AMPK).
- SIRT1 (NAD-dependent protein deacetylase sirtuin-1) up-regulates the activity of AKT (protein family) by deacetylation at Lys14 (VKEGWLHkRGEYIKT).
  Evidence (PMID 21775285; Mus musculus, heart): We show that Akt and PDK1 are acetylated at lysine residues in their pleckstrin homology domains, which mediate PIP(3) binding. Acetylation blocked binding of Akt and PDK1 to PIP(3), thereby preventing membrane localization and phosphorylation of Akt. Deacetylation by SIRT1 enhanced binding of Akt and PDK1 to PIP(3) and promoted their activation.
- SIRT1 up-regulates the activity of FOXO3 by deacetylation.
  Evidence (PMID 14976264; Homo sapiens): Sirt1 increased foxo3's ability to induce cell cycle arrest and resistance to oxidative stress
- SIRT1 down-regulates the activity of FOXO3 by deacetylation.
  Evidence (PMID 24003218; Mus musculus): SIRT1 overexpression reduces muscle wasting by blocking the activation of FoxO1 and 3
  Evidence (PMID 14976264; Homo sapiens, HEK-293 cell): Sirt1 inhibited foxo3's ability to induce cell death.
- SIRT1 increases the expression of PPARGC1A by transcriptional regulation.
  Evidence (PMID 21633182; Homo sapiens): Interestingly, SIRT1 suppresses PPARγ but activates PGC-1α , and thus affects the clock network through multiple mechanisms.
- SIRT1 up-regulates the quantity of PPARGC1A by transcriptional regulation (indirect).
  Evidence (PMID 19553684; Homo sapiens): Collectively, these data indicate that SIRT1 controls PGC-1alpha gene expression in skeletal muscle and that MyoD is a key mediator of this action
- SIRT1 up-regulates the activity of PPARGC1A by deacetylation.
  Evidence (PMID 20640476; Homo sapiens): AMPK can directly phosphorylate PGC-1a at Thr177 and Ser538 in in vitro assays PGC-1a phosphorylation might not directly affect its intrinsic coactivation activity, but, rather, release it from its repressor protein p160myb [79] and/or allow deacetylation and subsequent activation by SIRT1
  Evidence (PMID 24003218; Mus musculus, skeletal muscle): SIRT1 overexpression reduces muscle wasting by blocking the activation of FoxO1 and 3 SIRT1 activation has been reported to increase dramatically endurance exercise through the activation of PGC-1_ in muscle, which stimulates fatty acid oxidation
- AMPK (complex: PRKAB2, PRKAG1, PRKAA2, PRKAA1, PRKAG3, PRKAG2, PRKAB1) up-regulates the activity of FOXO3 by phosphorylation at Ser626 (SLECDMEsIIRSELM), Ser588 (QTLSDSLsGSSLYST), Ser399 (DNITLPPsQPSPTGG), Ser413 (GLMQRSSsFPYTTKG), Ser555 (RALSNSVsNMGLSES), Thr179 (SSPDKRLtLSQIYEW).
  Evidence (PMID 17711846; in vitro; done): Here, we find that AMPK directly regulates mammalian FOXO3, a member of the FOXO family of Forkhead transcription factors known to promote resistance to oxidative stress, tumor suppression, and longevity. We show that AMPK phosphorylates human FOXO3 at six previously unidentified regulatory sites.Phosphorylation by AMPK leads to the activation of FOXO3 transcriptional activity without affecting FOXO3 subcellular localization.Taken together, these results indicate that AMPK phosphorylates at least six residues of FOXO3 in vitro (Thr179, Ser399, Ser413, Ser555, Ser588, and Ser626).
  Evidence (PMID 17711846; Homo sapiens): Phosphorylation by AMPK leads to the activtion of FOXO3 transcriptional activity without affecting FOXO3 subcellular localization.
  Evidence (PMID 17900900; Homo sapiens): We have recently found that AMPK phosphorylates human FOXO3 in mammalian cells at novel regulatory sites that are distinct from the AKT sites
  Evidence (PMID 22848740; Mus musculus): When AMPK is stimulated, pre-existing FOXO3 becomes reverted toward an active form.
- AMPK (complex) down-regulates the activity of mTORC1 (complex) by phosphorylation.
  Evidence (PMID 21460634; Mus musculus, MEF cell): AMP-activated protein kinase (AMPK), which is activated by LKB1/Strad/Mo25 upon high AMP levels, stimulates autophagy by inhibiting mTORC1.
  Evidence (PMID 18439900; Homo sapiens, HEK-293 cell): The phosphorylation of raptor by ampk is required for the inhibition of mtorc1 and cell-cycle arrest induced by energy stress.
  Evidence (PMID 20083114; Homo sapiens): A recent study revealed that ampk can inhibit mtorc1 independently of tsc2 by phosphorylating raptor at ser863.
  Evidence (PMID 23863160; Homo sapiens): AMPK inhibits mTORC1 through two means: first, through phosphorylation of TSC2 to activate its GAP (GTPase-activating protein) activity that converts Rheb into an inactive GDP-bound state, thus switching off mitogenic stimulation of mTORC1 [31], and, secondly, through phosphorylation of raptor at Ser722 and Ser792, which leads to 14-3-3 protein binding and mTORC1 inhibition
- AMPK (complex) up-regulates the activity of AMPK (complex) by phosphorylation.
  Evidence (PMID 17728241; Homo sapiens, HEK-293 cell): Mutation of serine 108 to alanine, an autophosphorylation site within the glycogen binding domain of the beta1 subunit, almost completely abolishes activation of ampk by a-769662 in cells and in vitro, while only partially reducing activation by ampk
- AMPK (complex) up-regulates INSR by phosphorylation.
  Evidence (PMID 22207502; Homo sapiens, muscle): Ampk phosphorylates and activates theinsulinreceptor, providing a direct link between ampk and theinsulin pathway.
- AMPK (complex) acts, with unknown effect, on AMPK (complex) by phosphorylation.
  Evidence (PMID 11171104; Homo sapiens, HEK-293 cell): In contrast, the phosphorylation site mutations, ss24, 25aa and s182a, while having no effects on enzyme activity, are associated with nuclear redistribution of the subunit.
- AMPK (complex) up-regulates the activity of PPARGC1A by phosphorylation at Thr178 (NHNHRIRtNPAIVKT), Ser539 (SLFNVSPsCSSFNSP).
  Evidence (PMID 17609368; Mus musculus, skeletal muscle): AMPK phosphorylates PGC-1alpha directly both in vitro and in cells. These direct phosphorylations of the PGC-1alpha protein at threonine-177 and serine-538 are required for the PGC-1alpha-dependent induction of the PGC-1alpha promoter
  Evidence (PMID 20640476; Homo sapiens): AMPK can directly phosphorylate PGC-1a at Thr177 and Ser538 in in vitro assays PGC-1a phosphorylation might not directly affect its intrinsic coactivation activity, but, rather, release it from its repressor protein p160myb [79] and/or allow deacetylation and subsequent activation by SIRT1
- AMPK (complex) up-regulates the activity of PFKFB2 by phosphorylation at Ser466 (PVRMRRNsFTPLSSSN), Ser466 (PVRMRRNsFTPLSSS).
  Evidence (PMID 11069105; Rattus norvegicus): AMPK phosphorylates and activates heart PFK-2 in vitro and in intact cells. AMPK-mediated PFK-2 activation is likely to be involved in the stimulation of heart glycolysis during ischaemia.
  Evidence (PMID 11069105; Homo sapiens, heart): Heart 6-phosphofructo-2-kinase activation by insulin results from ser-466 and ser-483 phosphorylation and requires 3-phosphoinositide-dependent kinase-1, but not protein kinase b.
  Evidence (PMID 20640476; Homo sapiens): The decreased glycogen synthesis rates upon acute AMPK activation are generally coupled to an increase in the glycolytic flux, thanks to the activation of 6-phosphofructo-2-kinase (PFK-2) through direct phosphorylation on Ser466 [35]. PFK-2 catalyzes the synthesis of fructose 2,6-bisphosphate, a potent stimulator of glycolysis. Therefore, activation of AMPK rapidly mobilizes glucose into ATP-generating processes.
- AMPK (complex) up-regulates PPARGC1A by phosphorylation at Thr178 (NHNHRIRtNPAIVKT), Ser539 (SLFNVSPsCSSFNSP).
  Evidence (PMID 17609368; Homo sapiens, muscle, skeletal muscle): Ampk phosphorylates pgc-1alpha directly both in vitro and in cells. These direct phosphorylations of the pgc-1alpha protein at threonine-177 and serine-538.
- AMPK (complex) up-regulates the activity of ULK1/Atg13/Fip200 (complex) by phosphorylation.
  Evidence (PMID 23863160; Homo sapiens): Under energy deprivation, AMPK positively regulates ULK1 to induce autophagy, with various studies revealing that AMPK binds to and phosphorylates ULK1
- AMPK (complex) up-regulates the activity of TSC (complex) by phosphorylation; acting in AMPK.
  Evidence (PMID 16959574; Mus musculus, MEF cell): GSK3 inhibits the mTOR pathway by phosphorylating TSC2 in a manner dependent on AMPK-priming phosphorylation
- AMPK (complex) up-regulates Glycolysis (phenotype) (indirect).
  Evidence (PMID 20640476; Homo sapiens): The decreased glycogen synthesis rates upon acute AMPK activation are generally coupled to an increase in the glycolytic flux, thanks to the activation of 6-phosphofructo-2-kinase (PFK-2) through direct phosphorylation on Ser466 [35]. PFK-2 catalyzes the synthesis of fructose 2,6-bisphosphate, a potent stimulator of glycolysis. Therefore, activation of AMPK rapidly mobilizes glucose into ATP-generating processes.
- mTORC1 (complex: MTOR, RPTOR, DEPTOR, AKT1S1, MLST8) up-regulates the activity of mTORC1 (complex) by phosphorylation.
  Evidence (PMID 18372248; Mus musculus, NIH-3T3 cell): We propose that after mtorc1 kinase activation by upstream regulators, pras40 is phosphorylated directly by mtor, thus contributing to the relief of pras40-mediated substrate competition. We also find that mutation of ser-221 to ala increases the inhibitory activity of pras40 toward mtorc1.
- mTORC1 (complex) down-regulates the activity of EIF4EBP1 by phosphorylation at Thr36 (LPPGDYStTPGGTLF), Thr70 (RNSPVTKtPPRDLPT), Ser65 (FLMECRNsPVTKTPP), Thr37 (PPGDYSTtPGGTLFS), Thr46 (GGTLFSTtPGGTRII), Thr45 (PGGTLFStTPGGTRI).
  Evidence (PMID 9465032; Homo sapiens): Mtorc1 promotes protein synthesis by phosphorylating the eukaryotic initiation factor 4e (eif4e)- binding protein 1 (4e-bp1) and the p70 ribosomal s6 kinase 1 (s6k1). Raft1 phosphorylation of 4e-bp1 on thr-36 and thr-45 blocks its association with the cap-binding protein, eif-4e,in vitro. in response to insulin and nutrients, mtorc1, consisting of mtor, raptor (regulatory-associated protein of mtor), and mlst8, is activated and phosphorylates eukaryotic initiation factor 4e-binding protein (4ebp) and p70 s6 kinase to promote protein synthesis and cell size.
  Evidence (PMID 17510057; Cricetulus griseus): In response to insulin and nutrients, mTORC1, consisting of mTOR, raptor (regulatory-associated protein of mTOR), and mLST8, is activated and phosphorylates eukaryotic initiation factor 4E-binding protein (4EBP) and p70 S6 kinase to promote protein synthesis and cell size.
  Evidence (PMID 12747827; Homo sapiens): Phosphorylated on serine and threonine residues in response to insulin, egf and pdgf. Phosphorylation at thr-37, thr-46, ser-65 and thr-70, corresponding to the hyperphosphorylated form, is regulated by mtorc1 and abolishes binding to eif4e.
  Evidence (PMID 23486913; Homo sapiens): These results indicate that arg, leu, and gln act coordinately to stimulate proliferation of ptr cells through activation of the mtor-rps6k-rps6-eif4ebp1 signal transduction pathway. Specifically as part of mtorc1, mtor directly phosphorylates the ribosomal protein s6 kinases (s6k1 and s6k2) and the eukaryotic initiation factor 4e (eif4e)-binding proteins (4e-bp1 and 4e-bp2), both of which control specific steps in the initiation of cap-dependent translation
  Evidence (PMID 20670887; Mus musculus, MEF cell): Specifically as part of mTORC1, mTOR directly phosphorylates the ribosomal protein S6 kinases (S6K1 and S6K2) and the eukaryotic initiation factor 4E (eIF4E)-binding proteins (4E-BP1 and 4E-BP2)phosphorylation of the 4E-BPs leads to their inhibition and release from eIF4E at the 5_ cap of mRNAs
  Evidence (PMID 10942774; Homo sapiens, HEK-293 cell): Mammalian target of rapamycin-dependent phosphorylation of phas-i in four (s/t)p sites detected by phospho-specific antibodies.
  Evidence (PMID 12747827; Homo sapiens, HEK-293 cell): Our data demonstrate that the TOS motif functions as a docking site for the mTOR/raptor complex, which is required for multisite phosphorylation of 4E-BP1, eIF4E release from 4E-BP1, and cell growth.
- mTORC1 (complex) up-regulates Cell_growth (phenotype) (indirect).
  Evidence (PMID 23863160; Homo sapiens): Cellular energy and nutrient status will dictate whether mTORC1 takes over and drives cell growth or conversely whether AMPK becomes active once again to drive consecutive waves of autophagy thorough ULK1.
- mTORC1 (complex) down-regulates the activity of ULK1/Atg13/Fip200 (complex) by phosphorylation.
  Evidence (PMID 23863160; Homo sapiens): Several studies published simultaneously illustrated that the equivalent mammalian ULK1Atg13FIP200 complex was also negatively regulated by mTORC1 in an analogous manner [17,18,24]. In mammalian cells, amino acid starvation or rapamycin treatment causes dephosphorylation of both Atg13 and ULK1, indicating that an mTORC1 input regulates the ULK1Atg13FIP200 complex mTORC1 modulates the kinase activity of ULK1 directly, with rapamycin treatment of cells leading to enhanced ULK1 kinase activity, whereas Rheb overexpression causes a decrease in ULK1 kinase activity
- mTORC1 (complex) down-regulates Autophagy (phenotype) (indirect).
  Evidence (PMID 23863160; Homo sapiens): Historically, it was known that autophagy was switched off when mTORC1 was active and that inhibition of mTORC1 was a potent autophagy inducer.
- AKT (protein family: AKT1, AKT2, AKT3) down-regulates the activity of FOXO3 by phosphorylation at Ser253 (APRRRAVsMDNSNKY), Thr32 (QSRPRSCtWPLQRPE), Ser315 (DFRSRTNsNASTVSG).
  Evidence (PMID 19188143; Homo sapiens, breast cancer cell, prostate gland cancer cell, leukemia cell, glioblastoma cell): Akt-dependent phosphorylation of foxo3a (thr32, ser253, and ser315 for human foxo3) enhances foxo3a/14?3?3 Interaction and promotes foxo3a nuclear export to the cytoplasm, resulting in the repression of foxo3a transcriptional function
  Evidence (PMID 19188143; Homo sapiens, breast cancer cell, prostate gland cancer cell, leukemia cell, glioblastoma cell): Akt-dependent phosphorylation of foxo3a (thr32, ser253, and ser315 for human foxo3) enhances foxo3a/14-3-3 Interaction and promotes foxo3a nuclear export to the cytoplasm, resulting in the repression of foxo3a transcriptional function
  Evidence (PMID 14981546; Mus musculus): Phosphorylation of Foxo proteins through FLT3-ITD signaling promotes their translocation from the nucleus into the cytoplasm, which requires the presence of conserved Akt phosphorylation sites in Forkhead transcription factors and PI3K activity.
- AKT (protein family) destabilizes FOXO3 by phosphorylation at Ser315 (DFRSRTNsNASTVSG), Ser253 (APRRRAVsMDNSNKY), Thr32 (QSRPRSCtWPLQRPE).
  Evidence (PMID 19951971): AKT phosphorylates FOXO3a at three conserved sites (Thr32, Ser253 and Ser315), therefore creating binding sites for the 14-3-3 chaperone proteins and leading to the active export of FOXO3a to the cytoplasm where it is targeted for proteasomal degradation.
- AKT (protein family) up-regulates the activity of mTORC1 (complex) by phosphorylation.
  Evidence (PMID 19593385; Mus musculus, 3T3-L1 cell): In examining the requirements for different Akt-mediated phosphorylation sites on TSC2, we find that only TSC2 mutants lacking all five previously identified Akt sites fully block insulin-stimulated mTORC1 signaling in reconstituted Tsc2 null cells, and this mutant also inhibits adipogenesis
  Evidence (PMID 20138985; Homo sapiens, muscle, skeletal muscle, myotube): Pras40 is an insulin-regulated inhibitor of the mtorc1 protein kinase. Insulin stimulates akt/pkb-mediated phosphorylation of pras40, which prevents its inhibition of mtorc1 in cells and in vitro. Phosphorylation of pras40 on thr246 by pkb/akt facilitates efficient phosphorylation of ser183 by mtorc1.
- AKT (protein family) up-regulates the activity of PFKFB2 by phosphorylation at Ser466 (PVRMRRNsFTPLSSS), Ser483 (IRRPRNYsVGSRPLK).
  Evidence (PMID 10521487; Homo sapiens, heart): Heart 6-phosphofructo-2-kinase activation by insulin results from ser-466 and ser-483 phosphorylation and requires 3-phosphoinositide-dependent kinase-1, but not protein kinase b.
  Evidence (PMID 12853467; Homo sapiens, HeLa cell, heart): These findings suggest that pkb-dependent binding of 14-3-3s to phospho-ser483 of cardiac pfk-2 mediates the stimulation of glycolysis by growth factor.
  Evidence (PMID 12853467; Homo sapiens, HeLa cell): These findings suggest that PKB-dependent binding of 14-3-3s to phospho-Ser483 of cardiac PFK-2 mediates the stimulation of glycolysis by growth factor.
  Evidence (PMID 23457334; Homo sapiens, heart): Akt-dependent activation of the heart 6-phosphofructo-2-kinase/fructose-2,6-bisphosphatase (pfkfb2) isoenzyme by amino acids.
- AKT (protein family) acts, with unknown effect, on PFKFB2 by phosphorylation at Ser466 (PVRMRRNsFTPLSSS), Ser483 (IRRPRNYsVGSRPLK).
  Evidence (PMID 12853467; Homo sapiens, HeLa cell): 14-3-3s bind directly to cardiac PFK-2 phosphorylated by PKB. PFK-2 was phosphorylated on both Ser466 and Ser483 by PKB. the precise mechanism of fru-2,6-P2 regulation by 14-3-3s is still puzzling.
- AKT (protein family) down-regulates the activity of PPARGC1A by phosphorylation at Ser571 (RMRSRSRsFSRHRSC).
  Evidence (PMID 17554339; Homo sapiens, liver): Here we describe a mechanism by which insulin, through the intermediary protein kinase akt2/protein kinase b (pkb)-beta, elicits the phosphorylation and inhibition of the transcriptional coactivator peroxisome proliferator-activated receptor-coactivator 1alpha (pgc-1alpha), a global regulator of hepatic metabolism during fasting / phosphorylation of pgc-1alpha At ser570 Is required for akt to inhibit recruitment of pgc-1alpha To chromatin.
- AKT (protein family) down-regulates the activity of TSC (complex) by phosphorylation.
  Evidence (PMID 19593385; Mus musculus, 3T3-L1 cell): In examining the requirements for different Akt-mediated phosphorylation sites on TSC2, we find that only TSC2 mutants lacking all five previously identified Akt sites fully block insulin-stimulated mTORC1 signaling in reconstituted Tsc2 null cells, and this mutant also inhibits adipogenesis
- AKT (protein family) up-regulates the activity of CREB1 by phosphorylation at Ser119 (EILSRRPsYRKILND).
  Evidence (PMID 9829964; Homo sapiens): The nuclear factor CREB stimulates the expression of cellular genes following its protein kinase A-mediated phosphorylation at Ser-133. Ser-133 phosphorylation, in turn, activates target gene expression by promoting recruitment of the co-activator CBP.  When overexpressed in serum-stimulated cells, Akt/PKB potently induced Ser-133 phosphorylation of CREB and promoted recruitment of CBP.
  Evidence (PMID 9829964; Homo sapiens, HEK-293 cell): When overexpressed in serum-stimulated cells, Akt/PKB potently induced Ser-133 phosphorylation of CREB and promoted recruitment of CBP. Correspondingly, Akt/PKB stimulated target gene expression via CREB in a phospho(Ser-133)-dependent manner.
- PFKFB2 (6-phosphofructo-2-kinase/fructose-2,6-bisphosphatase 2) up-regulates Glycolysis (phenotype) (indirect).
  Evidence (PMID 20640476; Homo sapiens): The decreased glycogen synthesis rates upon acute AMPK activation are generally coupled to an increase in the glycolytic flux, thanks to the activation of 6-phosphofructo-2-kinase (PFK-2) through direct phosphorylation on Ser466 [35]. PFK-2 catalyzes the synthesis of fructose 2,6-bisphosphate, a potent stimulator of glycolysis. Therefore, activation of AMPK rapidly mobilizes glucose into ATP-generating processes.
- CREB1 (Cyclic AMP-responsive element-binding protein 1) increases the expression of PPARGC1A by transcriptional regulation.
  Evidence (PMID 11557984; Mus musculus): CREB was found to induce expression of the gluconeogenic programme through the nuclear receptor coactivator PGC-1, which is shown here to be a direct target for CREB regulation in vivo
- PIK3CA (Phosphatidylinositol 4,5-bisphosphate 3-kinase catalytic subunit alpha isoform) up-regulates the activity of AKT (protein family) (indirect).
  Evidence (PMID 19573809; Homo sapiens, breast cancer cell): However, here we show through phosphoprotein profiling and functional genomic studies that many PIK3CA mutant cancer cell lines and human breast tumors exhibit only minimal AKT activation and a diminished reliance on AKT for anchorage-independent growth
- PIK3CA down-regulates the activity of IRS1 (indirect).
  Evidence (PMID 11160134; Homo sapiens): Ly294002 or wortmannin were used to determine whether pi 3-kinasedependent pathways mediate ser307 phosphorylation during insulin/igf-1 or TNF-alpha Stimulation. As expected, the pi-3 kinase inhibitors ly294002 or wortmannin inhibited activation of pkb/akt in insulin or igf-1 stimulated 3t3-l1 preadipocytes, but were without effect on erk1/2. these results suggest that elements of the pi 3-kinase cascade mediate insulin/igf-1stimulated phosphorylation of ser307
- PIK3CA up-regulates the activity of AKT (protein family) by phosphorylation.
  Evidence (PMID 12167717; Homo sapiens): PKB induction requires phosphorylation of two critical residues, threonine 308 in the activation loop and serine 473 near the carboxyl terminus. Membrane localization of PKB was found to be a primary determinant of serine 473 phosphorylation. PI3K activity was equally important for promoting phosphorylation of serine 473,
- PIK3CA up-regulates the quantity of PIP3 (small molecule) by chemical modification.
  Evidence (PMID 24647478; Homo sapiens; AKT is a serine-threonine protein kinase that plays important roles in cell growth, proliferation and apoptosis. It is activated after binding to phosphatidylinositol phosphates (PIPs) with phosphate s at positions 3, 4 and 3,4,5 on the inositol ring): Stimulation of tyrosine kinase receptors initiates a signaling cascade that activates pi3k. Activated pi3k uses pip2 to generate pip3, which recruit akt to the plasma membrane through its pleckstrin homology (ph) domain, permitting its activation by pdks.
  Evidence (PMID 24367090; Homo sapiens; AKT is a serine-threonine protein kinase that plays important roles in cell growth, proliferation and apoptosis. It is activated after binding to phosphatidylinositol phosphates (PIPs) with phosphate s at positions 3, 4 and 3,4,5 on the inositol ring): Insulin activation of phosphoinositide 3-kinase (pi3k) signaling regulates glucose homeostasis through the production of phosphatidylinositol 3,4,5-trisphosphate (pip3). The dual-specificity phosphatase and tensin homolog deleted on chromosome 10 (pten) blocks pi3k signaling by dephosphorylating pip3, and is inhibited through its interaction with phosphatidylinositol 3,4,5-trisphosphate-dependent rac exchanger 2
- PPARGC1A (Peroxisome proliferator-activated receptor gamma coactivator 1-alpha) represses the expression of FOXO3 by transcriptional regulation (indirect).
  Evidence (PMID 20404331; Mus musculus): Capacity of PGC-1alpha and PGC-1beta to inhibit FoxO3 and NFkappaB actions and proteolysis helps explain how exercise prevents muscle atrophy.overexpression of PGC-1_ inhibits muscle wasting induced by denervation, starvation, and even caFoxO3 expression
- PPARGC1A down-regulates FOXO3 (indirect).
  Evidence (PMID 19491292; Homo sapiens): Nuclear pgc-1alpha and foxo3a respond in a reciprocal manner following aicar treatment.
- PPARGC1A increases the expression of PPARGC1A by transcriptional regulation (indirect).
  Evidence (PMID 17609368; Homo sapiens, muscle, skeletal muscle): Furthermore, ampk directly phosphorylates pgc-1?, And this phosphorylation mediates an increase in pgc-1? Protein action on the pgc-1? Promoter.
- PPARGC1A up-regulates Gluconeogenesis (phenotype) (indirect).
  Evidence (PMID 20640476; Homo sapiens): However, in contrast to the role of AMPK, most reports to date indicate that PGC-1a induces gluconeogenesis
- ULK1/Atg13/Fip200 (complex: ATG13, ULK1, RB1CC1) down-regulates the activity of mTORC1 (complex) by phosphorylation.
  Evidence (PMID 23863160; Homo sapiens): Raptor phosphorylation by ULK1 was sufficient to completely block Rheb-induced mTORC1 activity in cells as well as mTORC1 kinase activity invitro
- ULK1/Atg13/Fip200 (complex) down-regulates the activity of AMPK (complex) by phosphorylation.
  Evidence (PMID 21460634; Homo sapiens): Here we report that ulk1/2 in turn phosphorylates all three subunits of ampk and thereby negatively regulates its activity. Thus, we propose that ulk1 is not only involved in the induction of autophagy, but also in terminating signaling events that trigger autophagy. In our model, phosphorylation of ampk by ulk1 represents a negative feedback circuit.
- ULK1/Atg13/Fip200 (complex) up-regulates Autophagy (phenotype) (indirect).
  Evidence (PMID 23863160; Homo sapiens): In mammals, two protein complexes, namely the ULK1/Atg13/FIP200 (200kDa focal adhesion kinase family-interacting protein) complex and the Beclin/Vps34 complex, function jointly to produce the phagophore membrane, the initial phase of autophagosome formation.
- TSC (complex: TSC2, TSC1) down-regulates the activity of mTORC1 (complex) (indirect).
  Evidence (PMID 12271141; Homo sapiens, HEK-293 cell, U2-OS cell): These findings strongly implicate the tuberin-hamartin tumor suppressor complex as an inhibitor of mtor
- TSC (complex) down-regulates the activity of RHEB as a GTPase-activating protein.
  Evidence (PMID 15340059; Homo sapiens): Tsc2 functions as a gap to inhibit rheb activity. Tsc2 displays gap (gtpase-activating protein) activity specifically towards the small g protein rheb and inhibits its ability to stimulate the mtor signaling pathway. It has recently been shown that tsc2 has gtpase-activating protein (gap) activity towards the ras family small gtpase rheb (ras homolog enriched in brain), and tsc1/2 antagonizes the mtor signaling pathway via stimulation of gtp hydrolysis of rheb.
- PIP3 (small molecule) up-regulates the activity of AKT (protein family) by relocalization.
  Evidence (PMID 23633519; Homo sapiens, prostate gland cancer cell): Akt is a serine-threonine protein kinase that plays important roles in cell growth, proliferation and apoptosis. It is activated after binding to phosphatidylinositol phosphates pips) with phosphate groups at positions 3,4 and 3,4,5 on the inositol ring.
  Evidence (PMID 23119004; Homo sapiens): Binding of IGF to IGF-1R activates PI3K to generate PIP3 which in turn recruits and activates proteins that contain a pleckstrin homology ph) domain, including AKT and PDK1.
- PIP3 (small molecule) up-regulates AKT (protein family) by relocalization.
  Evidence (PMID 8645147; Rattus norvegicus): Activated hyperphosphorylated Akt-1 bound to Ptd Ins(3,4,5)P3 -containing vesicles in a similar manner to the inactive dephosphorylated enzyme
- PIP3 (small molecule) up-regulates the activity of PDPK1 by chemical activation.
  Evidence (PMID 9094314; in vitro): We tested the kinase in the presence of several inositol phospholipids and found that only low micromolar concentrations of the D enantiomers of either phosphatidylinositol 3,4,5-triphosphate (PtdIns(3,4,5)P3) or PtdIns(3,4)P2 were effective in potently activating the kinase, which has been named PtdIns(3,4,5)P3-dependent protein kinase-1 (PDK1)
  Evidence (PMID 19951971; Homo sapiens): PIP3 recruits PDK1 and AKT to the plasma membrane, where PDK1 phosphorylates AKT on Thr308 in the activation loop of the kinase domain.
- PIP3 (small molecule) up-regulates the activity of PDPK1 by relocalization.
  Evidence (PMID 21798082; Homo sapiens): Pip3 acts in turn as a docking site for two kinases, phosphoinositide-dependent kinase 1 (PDK1) and AKT, and the subsequent phosphorylation of AKT at serine 308 by PDK1, leading to AKT activation.
  Evidence (PMID 9637919; Chlorocebus aethiops): In response to PDGF, binding of ptdlns (3,4,5)p3 and/or ptdlns(3,4)p2 to the PH domain of PDK-1 causes its translocation to the plasma membrane where it co-localises with PKB, significantly contributing to the scale of PKB activation.
- RHEB (GTP-binding protein Rheb) up-regulates the activity of mTORC1 (complex).
  Evidence (PMID 19222999; Homo sapiens): Recent studies document that Rheb activates mTORC1 via direct, GTP-dependent interaction with the peptidyl-prolyl-cis/trans-isomerase FKBP38, which is proposed to act as an inhibitor of mTORC1.
  Evidence (PMID 19299511; Mus musculus, 3T3-L1 cell): These results suggest that Rheb induces alteration in the binding of 4E-BP1 with mTORC1 to regulate mTORC1 activation.
- PDPK1 (3-phosphoinositide-dependent protein kinase 1) up-regulates the activity of AKT (protein family) by phosphorylation at Thr308 (KDGATMKtFCGTPEY).
  Evidence (PMID 15718470; Homo sapiens): Akt/PKB activation requires the phosphorylation of Thr308 in the activation loop by the phosphoinositide-dependent kinase 1 (PDK1) and Ser473 within the carboxyl-terminal hydrophobic motif by an unknown kinase.
  Evidence (PMID 15743829; Homo sapiens): 3-phosphoinositide-dependent kinase 1 (PDK1) phosphorylates the activation loop of a number of protein serine/threonine kinases of the AGC kinase superfamily, including protein kinase B (PKB; also called Akt),
  Evidence (PMID 10226025; Rattus norvegicus, brain): Protein kinase B (PKB) is activated by phosphorylation of Thr308 and of Ser473. Thr308 is phosphorylated by the 3-phosphoinositide-dependent protein kinase-1 (PDK1) but the identity of the kinase that phosphorylates Ser473 (provisionally termed PDK2) is unknown.
  Evidence (PMID 9512493; Homo sapiens, muscle, skeletal muscle, myotube): The activation of PKBbeta and PKBamma by PDK11 was accompanied by the phosphorylation of the residues equivalent to Thr308 in PKBalpha, namely Thr309 (PKBbeta) and Thr305 (PKBgamma)
  Evidence (PMID 12808134; Mus musculus): Akt1 and akt2 are phosphorylated and activated by the protein kinase pdk1 at thr-308 or thr-309, respectively, in the activation t-loop, and further activation occurs through phosphorylation at ser-473 or ser-474, respectively. In this paper, we demonstrate that this is indeed the case, and report the purification and initial characterization of a 3 phosphoinositide-dependent protein kinase, pdk1, which activates pkb by phosphorylating it at thr308. Akt is directly phosphorylated and activated by pdk1. Akt/pkb activation requires the phosphorylation of thr308 in the activation loop by the phosphoinositide-dependent kinase 1 (pdk1).
- PDPK1 up-regulates AKT (protein family) by phosphorylation.
  Evidence (PMID 21798082; Homo sapiens): Positive feedback involves mtorc2, which phosphorylates akt at serine 473, a phosphorylation required for maximum activation of akt in addition to phosphorylation at threonine 308 by pdk1.
- PDPK1 up-regulates the activity of RPS6KA1 by phosphorylation at Ser221 (DHEKKAYsFCGTVEY).
  Evidence (PMID 10480933; Chlorocebus aethiops, COS-7 cell): Full-length RSK1, RSK2, and RSK3 Are Activated when Coexpressed with PDK1 in COS7 Cells. Ser221 phosphorylation is increased 2–3-fold during ERK-mediated activation of RSK1 in COS1 cells
- PDPK1 destabilizes PDPK1 by phosphorylation at Ser241 (SKQARANsFVGTAQY).
  Evidence (PMID 12177059; in vitro): PDK1 kinase activity is negatively regulated by binding to 14-3-3 through the PDK1 autophosphorylation site Ser-241. PDK1 binds to 14-3-3 in vivo and in vitro through the residues surrounding the autophosphorylation site Ser-241 and that the association is achieved only when Ser-241 has been phosphorylated
- PDPK1 up-regulates the activity of PDPK1 by phosphorylation at Ser241 (SKQARANsFVGTAQY).
  Evidence (PMID 11481331; Homo sapiens): In terms of the modulation of PDK1 activity by reversible phosphorylation, five pS sites have been identified on PDK1 in vivo, but only one of these sites, Ser-241 in the activation loop of PDK1, is essential for activity. It seems likely that PDK1 autophosphorylates itself on this residue.
  Evidence (PMID 10455013; Homo sapiens): Pdk1 is itself phosphorylated in vivo and whether phosphorylation plays a role in regulating its activity/ phosphorylation of ser-241 is essential for the activity of 3-phosphoinositide-dependent protein kinase-1
- PDPK1 acts, with unknown effect, on PDPK1 by phosphorylation at Ser410 (GLPQRSGsNIEQYIH), Ser25 (VVLCSCPsPSMVRTQ), Ser396 (SSSSSSHsLSASDTG), Ser393 (MQVSSSSsSHSLSAS).
  Evidence (PMID 10455013; Homo sapiens): 3-phosphoinositide-dependent protein kinase-1 (pdk1) expressed in unstimulated 293 cells was phosphorylated at ser-25, ser-241, ser-393, ser-396 and ser-410 and the level of phosphorylation of each site was unaffected by stimulation with insulin-like growth factor-1. Mutation of ser-241 to ala abolished pdk1 activity, whereas mutation of the other phosphorylation sites individually to ala did not affect pdk1 activity

Genes: AKT1, AKT1S1, AKT2, AKT3, ATG13, CREB1, DEPTOR, EIF4EBP1, FOXO3, INS, INSR, IRS1, MAPK1, MAPK3, MLST8, MTOR, PDPK1, PFKFB2, PIK3CA, PPARGC1A, PRKAA1, PRKAA2, PRKAB1, PRKAB2, PRKAG1, PRKAG2, PRKAG3, RB1CC1, RHEB, RPS6KA1, RPTOR, SIRT1, STK11, TSC1, TSC2, ULK1